Data on one enzyme class from the literature (BRENDA) (part 5 of 5)
Reaction: [(1->4)-alpha-D-galacturonide]n + H2O = [(1->4)-alpha-D-galacturonide]n-1 + D-galacturonate

Dong, Z.; Wang, Z. Isolation and heterologous expression of a polygalacturonase produced by Fusarium oxysporum f. sp. cubense race 1 and 4 (2015), Int. J. Mol. Sci., 16, 7595-7607 .
Organisms: Fusarium oxysporum f. sp. cubense
Substrates and products: banana stem tissue + H2O -> ? (maceration activity); citrus pectin + H2O -> galacturonic acid; polygalacturonate + H2O -> galacturonic acid
Subunits: x * 45000, SDS-PAGE
pH optimum: 4.5
pH range: 3-7 (the enzyme retains more than 40% activity at pH 3.0-7.0)
Temperature optimum: 50 °C
Temperature range: 10-50 °C (the enzyme retains more than 50% activity at 10-50°C)
pH stability: 3-6.5 (the enzyme retains more than 70% activity after 24 h incubation at pH 3.0-6.5)
Thermal stability: 10-40 °C (the enzyme retains more than 70% activity after 24 h incubation at 10-40)
Cloning: expressed in Pichia pastoris strain SMD1168
Purification: Sepharose column chromatography and Sephacryl S-100gel filtration

Wagschal, K.; Rose Stoller, J.; Chan, V.J.; Lee, C.C.; Grigorescu, A.A.; Jordan, D.B. Expression and characterization of hyperthermostable exo-polygalacturonase TtGH28 from Thermotoga thermophilus (2016), Mol. Biotechnol., 58, 509-519 .
Organisms: Thermotoga thermophilus, Thermotoga thermophilus DSM 5069
Natural substrates and products: pectin + H2O -> galacturonic acid + ? [Thermotoga thermophilus, Thermotoga thermophilus DSM 5069]
Substrates and products: digalacturonic acid + H2O -> 2 galacturonic acid [Thermotoga thermophilus, Thermotoga thermophilus DSM 5069]; polygalacturonic acid + H2O -> galacturonic acid [Thermotoga thermophilus, Thermotoga thermophilus DSM 5069]; trigalacturonic acid + H2O -> digalacturonic acid + galacturonic acid [Thermotoga thermophilus, Thermotoga thermophilus DSM 5069]
Inhibitors (-): digalacturonic acid [Thermotoga thermophilus]; galacturonic acid [Thermotoga thermophilus]; no substrate inhibition for polygalacturonate [Thermotoga thermophilus]; trigalacturonic acid [Thermotoga thermophilus]
Ki: 0.0079 mM for galacturonic acid (at pH 6.0 and 40°C) [Thermotoga thermophilus]; 3.63 mM for digalacturonic acid (at pH 6.0 and 40°C) [Thermotoga thermophilus]; 17.2 mM for trigalacturonic acid (at pH 6.0 and 40°C) [Thermotoga thermophilus]
KM: 0.00877 mM for polygalacturonic acid (at pH 6.0 and 40°C) [Thermotoga thermophilus]; 0.0123 mM for trigalacturonic acid (at pH 6.0 and 40°C) [Thermotoga thermophilus]; 0.0193 mM for digalacturonic acid (at pH 6.0 and 40°C) [Thermotoga thermophilus]
kcat: 9.55 s-1 for trigalacturonic acid (at pH 6.0 and 40°C) [Thermotoga thermophilus]; 10.6 s-1 for polygalacturonic acid (at pH 6.0 and 40°C) [Thermotoga thermophilus]; 14.1 s-1 for digalacturonic acid (at pH 6.0 and 40°C) [Thermotoga thermophilus]
kcat/KM: 731 mM-1 s-1 for digalacturonic acid (at pH 6.0 and 40°C) [Thermotoga thermophilus]; 776 mM-1 s-1 for trigalacturonic acid (at pH 6.0 and 40°C) [Thermotoga thermophilus]; 1209 mM-1 s-1 for polygalacturonic acid (at pH 6.0 and 40°C) [Thermotoga thermophilus]
Subunits: homodimer (2 * 117010, calculated from amino acid sequence) [Thermotoga thermophilus]; homodimer (2 * 121510, SDS-PAGE) [Thermotoga thermophilus]
Thermal stability: 86.3 °C (the enzyme is hyperthermostable with 50% of activity remaining at 86.3°C after 1 h incubation) [Thermotoga thermophilus]
Cloning: expressed in Escherichia coli BL21(DE3) CodonPlus cells [Thermotoga thermophilus]
Purification: Ni-NTA resin column chromatography and Superdex 200 gel filtration [Thermotoga thermophilus]

Evangelista, D.E.; de Araujo, E.A.; Neto, M.O.; Kadowaki, M.A.S.; Polikarpov, I. Biochemical characterization and low-resolution SAXS structure of an exo-polygalacturonase from Bacillus licheniformis (2018), New Biotechnol., 40, 268-274 .
Organisms: Bacillus licheniformis
Substrates and products: apple pectin + H2O -> galacturonic acid (2% activity compared to polygalacturonic acid); methylated pectin + H2O -> galacturonic acid (20% activity compared to polygalacturonic acid); no activity with carboxymethyl cellulose and xylan; polygalacturonic acid + H2O -> galacturonic acid (100% activity)
Inhibitors (-): 2-mercaptoethanol (89.7% residual activity at 4 mM); Ca2+ (74.7% residual activity at 4 mM); Co2+ (36% residual activity at 4 mM); Cu2+ (30.4% residual activity at 4 mM); dithiothreitol (83.3% residual activity at 4 mM); Fe2+ (11.76% residual activity at 4 mM); Fe3+ (64.6% residual activity at 4 mM); K+ (96.2% residual activity at 4 mM); Li+ (88% residual activity at 4 mM); Mg2+ (91.9% residual activity at 4 mM); Mn2+ (68.5% residual activity at 4 mM); Ni2+ (73.5% residual activity at 4 mM); SDS (24.2% residual activity at 0.1% (w/v)); Triton X-100 (96.6% residual activity at 0.1% (v/v)); Tween 20 (87.4% residual activity at 0.1% (v/v))
kcat: 2.58 s-1 for polygalacturonic acid (at pH 6.5 and 60°C)
Subunits: monomer (1 * 50000, SDS-PAGE); monomer (1 * 48140, calculated from amino acid sequence)
pH optimum: 6.5
Temperature optimum: 60 °C
Temperature range: 50-70 °C (the enzyme maintains 65% of the maximum activity at 50°C and about 30% at 70°C)
pH stability: 5-10 (after incubation of the enzyme for 30 min at pH ranging from 5.0 to 10.0, no significant loss of the original enzyme activity is observed)
Thermal stability: 50 °C (the enzyme maintains residual activity of greater than 80% at 50°C after 15 h of incubation and after 24 h its activity is over 60% of its maximum activity)
Cloning: expressed in Escherichia coli Rosetta cells
Purification: nickel affinity column chromatography and Superdex 200 gel filtration

Ohashi, T.; Sari, N.; Misaki, R.; Fujiyama, K. Biochemical characterization of Arabidopsis clade F polygalacturonase shows a substrate preference toward oligogalacturonic acids (2022), J. Biosci. Bioeng., 133, 1-7.
Organisms: Arabidopsis thaliana
Substrates and products: low methoxy pectin + H2O -> D-galacturonic acid + ?; no substrate: high methoxy pectin; oligo-D-galacturonate + H2O -> D-galacturonic acid (maximum activity toward oligo-D-galacturonate with a degree of polymerization of 10); polygalacturonate + H2O -> D-galacturonic acid + ?
Metals and ions: Ca2+ (5 mM, about 250% of initial activity); Co2+ (5 mM, about 200% of initial activity); Mg2+ (5 mM, about 230% of initial activity); Mn2+ (5 mM, about 250% of initial activity)
Inhibitors (-): Cu2+ (5 mM, no residual activity); Zn2+ (5 mM, no residual activity)
Source tissue: PGF10 is ubiquitously expressed in all tissues examined
Post-translational modification: glycoprotein
Subunits: x * 75000, SDS-PAGE, recombinant protein
pH optimum: 5.5
Temperature optimum: 60 °C

Enzyme: EC 3.2.1.67: galacturonan 1,4-alpha-galacturonidase.
Dong 2015, Protein: A0A0E3U204, A0A0E3Y582 (A0A0E3U204: race 1; A0A0E3Y582: race 4)
Dong 2015, Names used: Exo-PG; PGC3; polygalacturonanase
Wagschal 2016, Names used: exo-polygalacturonanase [Thermotoga thermophilus]; GH28 [Thermotoga thermophilus]
Evangelista 2018, Names used: exo-polygalacturonanase; exoPG; pectinase
Ohashi 2022, Protein: At3g62110/T17J13_70 (Q9FPJ2) (PGF10)
Ohashi 2022, Names used: At3g62110; PGF10